ophiobolin A biosynthetic gene cluster (FunBGCs FBGC00411)

Organism: Bipolaris maydis C5
Core enzymes: chimeric TS

Genes, in cluster order
- oblA (COCHEDRAFT_1167261; EMD96232.1; 721 aa, -): terpene synthase OblA
- oblB (COCHEDRAFT_1201083; EMD96233.1; 524 aa, +): cytochrome P450 monooxygenase OblB
- COCHEDRAFT_1019608 (EMD96234.1; 406 aa, -): transcription factor COCHEDRAFT_1019608
- COCHEDRAFT_1167269 (EMD96235.1; 479 aa, +): transcription factor COCHEDRAFT_1167269
- oblC (COCHEDRAFT_1167272; EMD96236.1; 483 aa, -): FAD-linked oxidoreductase OblC
- COCHEDRAFT_1019610 (EMD96237.1; 56 aa, +): hypothetical protein COCHEDRAFT_1019610
- COCHEDRAFT_1127874 (EMD96238.1; 248 aa, +): short-chain dehydrogenase/reductase COCHEDRAFT_1127874
- oblD (COCHEDRAFT_98522; EMD96239.1; 1508 aa, -): ABC transporter OblD

References: PMID 27116000, doi:10.1021/acs.orglett.6b00552